Aryl hydrocarbon receptor pathway
Organism: Homo sapiens. WikiPathways WP2873.
Classified as: aryl hydrocarbon receptor signaling pathway; regulatory pathway

The aryl hydrocarbon receptor (AhR) is a transcription factor (part of the group of nuclear receptors) that responds to the presence of aromatic hydrocarbons. It regulates genes involved xenobiotic metabolism, e.g. cytochrome P450 enzymes.

Proteins on this pathway have targeted assays available via the CPTAC Assay Portal.

Interactions:
- Ligand leads to AHR
- SRC:AIP:AHR:HSP90AA1:PTGES3 complex leads to AHR:Ligand complex + (HSP90AA1, AIP, SRC, PTGES3)
- CDC37 leads to SRC:CDC37 complex (dashed line)
- SRC leads to SRC
- SRC leads to EGFR (dashed line)
- EGFR leads to [EGFR pathway]
- [EGFR pathway] leads to TNF
- TNF inhibits CYP1A1 [nucleus]
- TNF leads to CYP1B1 [nucleus]
- AHR leads to ARNT:AHR:Ligand complex (with ARNT)
- ARNT:AHR:Ligand complex leads to XRE (ARNT:AHR:Ligand complex)
- AHRR [nucleus] inhibits XRE (ARNT:AHR:Ligand complex)

Also drawn, without a connecting line: (IFNG, SERPINB2, TGFB1, IL12A, IL17B, IL1B, IL12B, MGST1); (CDKN1B, JUND, IGFBP1, JUN, IL2, HES1); (JUNB, NFE2L2); Co-activators (EP300, NCOA1); (UGT1A3, UGT1A4, UGT1A9, UGT1A7, UGT1A6, UGT1A1)

Genes and proteins (46): EP300, HSP90AA1, SRC, AIP, AHR, EGFR, TNF, ARNT, CDC37, PTGES3, NCOA1, UGT1A3, SLC7A5, UGT1A4, MYOF, IFNG, SERPINB2, TGFB1, CAP2, UGT1A9, POLK, UGT1A7, IL12A, CES3, IL17B, IL1B, JUNB, IL12B, MGST1, UGT1A6, AHRR, CDKN1B, CYP1B1, UGT1A1, ALDH3A1, GSTA2, JUND, NQO1, IGFBP1, NFE2L2, BAX, JUN, CYP1A2, IL2, HES1, CYP1A1

Metabolites: Ligand (CHEBI:72768)

Linked pathways: EGFR pathway
Diagram labels: Other; Inflammation; Drug and steroid metabolism; Cell proliferation and differentiation; Phase 2 metabolism; TATA box; Transcription factors
Notes on components:
- Ligand: Omeprazole, TCDD, PCB
Literature for components:
- UGT1A3: PMID 21420387
- SLC7A5: PMID 20619336
- UGT1A4: PMID 21420387
- MYOF: PMID 20619336
- IFNG: PMID 16289099
- SERPINB2: PMID 12573486
- TGFB1: PMID 12573486
- CAP2: PMID 15598615
- UGT1A9: PMID 21420387
- POLK: PMID 12573486
- UGT1A7: PMID 21420387
- IL12A: PMID 16289099
- CES3: PMID 15598615
- IL17B: PMID 20619336
- IL1B: PMID 12573486
- JUNB: PMID 12573486
- IL12B: PMID 16289099
- MGST1: PMID 17944540
- UGT1A6: PMID 21420387, 18288955, 17266942
- AHRR: PMID 12573486
- CDKN1B: PMID 12573486
- CYP1B1: PMID 12573486, 18288955, 17266942, 15598615, 20619336
- UGT1A1: PMID 21420387, 18288955, 17266942
- ALDH3A1: PMID 20619336
- GSTA2: PMID 18288955, 17266942
- JUND: PMID 17952121
- NQO1: PMID 18288955, 17266942
- IGFBP1: PMID 15496506
- NFE2L2: PMID 17266942
- BAX: PMID 12573486
- JUN: PMID 15897893
- CYP1A2: PMID 12573486, 18288955, 17266942, 15598615, 20619336
- IL2: PMID 11120824
- HES1: PMID 21226706
- CYP1A1: PMID 12573486, 20619336, 17266942, 18288955, 15598615
References:
- Fijten RR et al. (2013) Pathways for ligand activated nuclear receptors to unravel the genomic responses induced by hepatotoxicants. Curr Drug Metab. PMID 24261707
- (2004) Nuclear receptors CAR and PXR cross talk with FOXO1 to regulate genes that encode drug-metabolizing and gluconeogenic enzymes Mol Cell Biol. PMID 15340055
- Maglich JM et al. (2003) Identification of a novel human constitutive androstane receptor (CAR) agonist and its use in the identification of CAR target genes. J Biol Chem. PMID 12611900
- Cai Y et al. (2002) The role of hepatocyte RXR alpha in xenobiotic-sensing nuclear receptor-mediated pathways. Eur J Pharm Sci. PMID 11803135
- Maglich JM et al. (2004) The nuclear receptor CAR is a regulator of thyroid hormone metabolism during caloric restriction. J Biol Chem. PMID 15004031
- Krogsdam AM et al. (2002) Nuclear receptor corepressor-dependent repression of peroxisome-proliferator-activated receptor delta-mediated transactivation. Biochem J. PMID 11903058
- Rodríguez-Sosa M et al. (2005) Over-production of IFN-gamma and IL-12 in AhR-null mice. FEBS Lett. PMID 16289099
- Haarmann-Stemmann T et al. (2009) Growth factors, cytokines and their receptors as downstream targets of arylhydrocarbon receptor (AhR) signaling pathways. Biochem Pharmacol. PMID 18848820
- Gao H et al. (2008) Genome-wide identification of estrogen receptor alpha-binding sites in mouse liver. Mol Endocrinol. PMID 17901129
- Nilsson S et al. (2011) Estrogen receptors: therapies targeted to receptor subtypes. Clin Pharmacol Ther. PMID 21124311
- Mandard S et al. (2004) Peroxisome proliferator-activated receptor alpha target genes. Cell Mol Life Sci. PMID 14999402
- Weiss C et al. (2008) TCDD deregulates contact inhibition in rat liver oval cells via Ah receptor, JunD and cyclin A. Oncogene. PMID 17952121
- Vezina CM et al. (2004) Subchronic exposure to TCDD, PeCDF, PCB126, and PCB153: effect on hepatic gene expression. Environ Health Perspect. PMID 15598615
- Gadaleta RM et al. (2010) Bile acids and their nuclear receptor FXR: Relevance for hepatobiliary and gastrointestinal disease. Biochim Biophys Acta. PMID 20399894
- Echchgadda I et al. (2004) Dehydroepiandrosterone sulfotransferase is a target for transcriptional induction by the vitamin D receptor. Mol Pharmacol. PMID 14978251
- Rowlands JC et al. (1997) Aryl hydrocarbon receptor-mediated signal transduction. Crit Rev Toxicol. PMID 9099515
- Handschin C et al. (2005) Regulatory network of lipid-sensing nuclear receptors: roles for CAR, PXR, LXR, and FXR. Arch Biochem Biophys. PMID 15581595
- Xu RX et al. (2004) A structural basis for constitutive activity in the human CAR/RXRalpha heterodimer. Mol Cell. PMID 15610735
- Smoak KA et al. (2004) Mechanisms of glucocorticoid receptor signaling during inflammation. Mech Ageing Dev. PMID 15541765
- Lindsey S et al. (2011) The aryl hydrocarbon receptor (AHR) transcription factor regulates megakaryocytic polyploidization. Br J Haematol. PMID 21226706
- Weiss C et al. (2005) TCDD induces c-jun expression via a novel Ah (dioxin) receptor-mediated p38-MAPK-dependent pathway. Oncogene. PMID 15897893
- Marchand A et al. (2005) 2,3,7,8-Tetrachlorodibenzo-p-dioxin induces insulin-like growth factor binding protein-1 gene expression and counteracts the negative effect of insulin. Mol Pharmacol. PMID 15496506
- Rochette-Egly C et al. (2009) Dynamic and combinatorial control of gene expression by nuclear retinoic acid receptors (RARs). Nucl Recept Signal. PMID 19471584
- Le Vee M et al. (2010) Involvement of aryl hydrocarbon receptor in basal and 2,3,7,8-tetrachlorodibenzo-p-dioxin-induced expression of target genes in primary human hepatocytes. Toxicol In Vitro. PMID 20619336
- Jeon MS et al. (2000) The murine IL-2 promoter contains distal regulatory elements responsive to the Ah receptor, a member of the evolutionarily conserved bHLH-PAS transcription factor family. J Immunol. PMID 11120824
- Han S et al. (2009) Mechanism of vitamin D receptor inhibition of cholesterol 7alpha-hydroxylase gene transcription in human hepatocytes. Drug Metab Dispos. PMID 19106115
- Bock KW (2011) From differential induction of UDP-glucuronosyltransferases in rat liver to characterization of responsible ligand-activated transcription factors, and their multilevel crosstalk in humans. Biochem Pharmacol. PMID 21420387
- Pascussi JM et al. (2003) The expression of CYP2B6, CYP2C9 and CYP3A4 genes: a tangle of networks of nuclear and steroid receptors. Biochim Biophys Acta. PMID 12573484
- Drocourt L et al. (2002) Expression of CYP3A4, CYP2B6, and CYP2C9 is regulated by the vitamin D receptor pathway in primary human hepatocytes. J Biol Chem. PMID 11991950
- Hariparsad N et al. (2009) Identification of pregnane-X receptor target genes and coactivator and corepressor binding to promoter elements in human hepatocytes. Nucleic Acids Res. PMID 19129222
- Timsit YE et al. (2007) CAR and PXR: the xenobiotic-sensing receptors. Steroids. PMID 17284330
- Mimura J et al. (2003) Functional role of AhR in the expression of toxic effects by TCDD. Biochim Biophys Acta. PMID 12573486
- Li AC et al. (2004) PPAR- and LXR-dependent pathways controlling lipid metabolism and the development of atherosclerosis. J Lipid Res. PMID 15489539
- Köhle C et al. (2007) Coordinate regulation of Phase I and II xenobiotic metabolisms by the Ah receptor and Nrf2. Biochem Pharmacol. PMID 17266942
- Willson TM et al. (2002) PXR, CAR and drug metabolism. Nat Rev Drug Discov. PMID 12120277
- Hashimoto K et al. . PMID 21908933
- Pavek P et al. (2008) Xenobiotic-induced transcriptional regulation of xenobiotic metabolizing enzymes of the cytochrome P450 superfamily in human extrahepatic tissues. Curr Drug Metab. PMID 18288955
- Bock KW et al. (2006) Ah receptor: dioxin-mediated toxic responses as hints to deregulated physiologic functions. Biochem Pharmacol. PMID 16545780
- Hockley SL et al. (2007) AHR- and DNA-damage-mediated gene expression responses induced by benzo(a)pyrene in human cell lines. Chem Res Toxicol. PMID 17944540
- Sugatani J et al. (2001) The phenobarbital response enhancer module in the human bilirubin UDP-glucuronosyltransferase UGT1A1 gene and regulation by the nuclear receptor CAR. Hepatology. PMID 11343253
- Tachibana K et al. (2005) Gene expression profiling of potential peroxisome proliferator-activated receptor (PPAR) target genes in human hepatoblastoma cell lines inducibly expressing different PPAR isoforms. Nucl Recept. PMID 16197558
- Wang JC et al. (2004) Chromatin immunoprecipitation (ChIP) scanning identifies primary glucocorticoid receptor target genes. Proc Natl Acad Sci U S A. PMID 15501915
- Echchgadda I et al. (2007) The xenobiotic-sensing nuclear receptors pregnane X receptor, constitutive androstane receptor, and orphan nuclear receptor hepatocyte nuclear factor 4alpha in the regulation of human steroid-/bile acid-sulfotransferase. Mol Endocrinol. PMID 17595319